Relations of Homo sapiens guaiacols in HumanCyc, through Pathway Commons
These relations were computed from reaction records, so a cited paper may support only one of the underlying steps.

guaiacols is produced from S-adenosyl-L-methionine zwitterion; a catechol.